L-threonine biosynthesis in Campylobacter jejuni subsp. jejuni serotype O:23/36 (strain 81-176)

Class: Amino-acid biosynthesis

Sub-pathway: L-threonine from L-aspartate
Step 4 of 5: Homoserine kinase, gene thrB (CJJ81176_0169), UniProt A1VXL7, EC 2.7.1.39
  L-homoserine + ATP = O-phospho-L-homoserine + ADP + H(+) [RHEA:13985]
  Location: Cytoplasm
  Evidence for the pathway: by sequence model
